L-rhamnose degradation in Listeria monocytogenes serotype 4a (strain HCC23)

Class: Carbohydrate degradation

Sub-pathway: glycerone phosphate from L-rhamnose
Step 1 of 3: L-rhamnose isomerase, gene rhaA (LMHCC_2673), UniProt B8DCW2, EC 5.3.1.14
  L-rhamnopyranose = L-rhamnulose [RHEA:23160]
  Cofactors: Mn(2+)
  Location: Cytoplasm
  Function: Catalyzes the interconversion of L-rhamnose and L-rhamnulose.
  Evidence for the pathway: by sequence model
Step 2 of 3: Rhamnulokinase, gene rhaB (LMHCC_2672), UniProt B8DCW1, EC 2.7.1.5
  L-rhamnulose + ATP = L-rhamnulose 1-phosphate + ADP + H(+) [RHEA:20117]
  Cofactors: Mg(2+)
  Evidence for the pathway: by sequence model
Step 3 of 3: Rhamnulose-1-phosphate aldolase, gene rhaD (LMHCC_2674), UniProt B8DCW3, EC 4.1.2.19
  L-rhamnulose 1-phosphate = (S)-lactaldehyde + dihydroxyacetone phosphate [RHEA:19689]
  Cofactors: Zn(2+)
  Location: Cytoplasm
  Evidence for the pathway: by sequence model
